# WRKY11 regulon

Organism: Arabidopsis thaliana
Source: AGRIS AtRegNet

Activated targets (1):
- CESA4 (AT5G44030), cellulose synthase A4: direct, Kim et al.

Regulator gene: AT4G31550, WRKY DNA-binding protein 11
